Transcription factor: ACP5 (acid phosphatase 5, tartrate resistant)
Species: Homo sapiens
Database: OmniPath curated transcription factor targets

Targets, with the resources that list them (1):
- CREB1 (cAMP responsive element binding protein 1): KEGG
